n-hexane
Rattus norvegicus, Comparative Toxicogenomics Database, MeSH C026385

N-hexane results in decreased methylation of promoter:
- Alpl, Areg, Atl2, Bclaf1, Cap1, Ccnk, Cfap20, Chic2, Chmp2a, Clcn2, Coprs, Copz2, Crppa, Cthrc1, Cul4a, Dip2c, Dnmt1, Dnmt3a, Dnttip1, Drd5, E2f3, Epn3, Fgfbp1, Fjx1, Fmo3, Foxi1, Galnt17, Glrx2, Gna14, Gnaq, Gosr1, Grm6, Hook1, Hp1bp3, Ing2, Khdrbs1, Klhl21, Krt84, Letm2, Lrfn3, Marchf8, Mau2, Mdk, Mei1, Mfap2, Mpped2, Ndufb4, Ndufb8, Odc1, Pcid2, Phlda1, Poglut3, Ppp1cb, Prok2, Prpf19, Prps2, Rab5b, Rabl6, Raly, Reep1, Rp2, Rps6ka5, Saxo5, Selenov, Sema5b, Sidt2, Sipa1l3, Slc27a3, Slc47a1, Slc52a3, Slc7a5, Slco4c1, Sugp1, Syngr1, Tmem14c, Tspyl4, Vegfc, Vstm4, Wwp1, Zpr1 (PMID 23740543)

N-hexane results in increased methylation of promoter:
- Arhgap45, C16h19orf44, Calr3, Cspg4, Fam20a, Kcnk1, Kif15, Loxl4, Lrfn1, Magi2, Mip, Nfatc2ip, Npepl1, RGD1311745, Rprm, Tacstd2, Tbcb, Usp11, Zfp593 (PMID 23740543)

N-hexane metabolite results in increased expression of protein:
- Bax, Bcl2, Casp3 (PMID 17492505)

N-hexane affects the expression of mRNA:
- Cyp11a1, Cyp17a1, Star (PMID 26410608)

N-hexane affects the expression of protein:
- Cyp11a1, Cyp17a1, Star (PMID 26410608)

N-hexane affects the methylation of promoter:
- Cyp11a1, Cyp17a1, Star (PMID 26410608)

N-hexane results in increased activity of protein:
- Cyp2b1 (PMID 28115069)

Interactions in context:
- CYP1A1 protein results in increased hydroxylation of n-hexane (PMID 16484137)
- diallyl trisulfide promotes the reaction [n-hexane results in increased expression of and results in increased activity of CYP1A1 protein] (PMID 28115069)
- n-hexane results in increased expression of and results in increased activity of CYP1A1 protein (PMID 28115069)
- CYP1A2 protein results in increased hydroxylation of n-hexane (PMID 16484137)
- diallyl trisulfide inhibits the reaction [n-hexane results in increased expression of CYP1A2 protein] (PMID 28115069)
- n-hexane results in increased expression of and results in increased activity of CYP1A2 protein (PMID 28115069)
- diallyl trisulfide inhibits the reaction [n-hexane results in increased activity of CYP2B1 protein] (PMID 28115069)
- diallyl trisulfide inhibits the reaction [n-hexane results in increased expression of and results in increased activity of CYP2E1 protein] (PMID 28115069)
- n-hexane results in increased expression of and results in increased activity of CYP2E1 protein (PMID 28115069)

Effects on cell and tissue processes:
- diallyl trisulfide inhibits the reaction [n-hexane results in increased cell death], in Neurons (PMID 28115069)
- n-hexane results in increased cell death, in Neurons (PMID 28115069)
- n-hexane results in decreased estrous cycle, in Genitalia, Female (PMID 26410608)
- n-hexane results in increased ovarian follicle atresia, in Ovary (PMID 23740543)
- n-hexane results in decreased ovarian follicle development, in Ovary (PMID 23740543)
- n-hexane results in decreased parturition (PMID 23740543)
- n-hexane results in decreased positive regulation of estradiol secretion, in Granulosa Cells, Cells, Cultured (PMID 26410608)
- n-hexane affects positive regulation of progesterone secretion, in Granulosa Cells, Cells, Cultured (PMID 26410608)
